Reaction class: C1y-C1y:N4y+*-*+O2b:C1y+O2x-C1y+O2x
KEGG reaction class RC02819 (atom-type changes at the reaction centre, the different atoms and the matched atoms)

[Substrate-product pairs]
* 5-Phospho-alpha-D-ribose 1-diphosphate / 1-(5-Phospho-D-ribosyl)-ATP
* 5'-Methylthioadenosine / S-Methyl-5-thio-D-ribose 1-phosphate

[Reactions]
* 1-(5-Phospho-D-ribosyl)-ATP + Diphosphate <=> ATP + 5-Phospho-alpha-D-ribose 1-diphosphate (R01071)
* 5'-Methylthioadenosine + Orthophosphate <=> Adenine + S-Methyl-5-thio-D-ribose 1-phosphate (R01402)

[Pathways]
* Cysteine and methionine metabolism (rn00270)
* Histidine metabolism (rn00340)
* Metabolic pathways (rn01100)
* Biosynthesis of secondary metabolites (rn01110)
* Biosynthesis of amino acids (rn01230)

[Orthologs]
* ATP phosphoribosyltransferase [EC:2.4.2.17] (K00765)
* 5'-methylthioadenosine phosphorylase [EC:2.4.2.28] (K00772)
* ATP phosphoribosyltransferase regulatory subunit (K02502)
* purine-nucleoside/S-methyl-5'-thioadenosine phosphorylase / adenosine deaminase [EC:2.4.2.1 2.4.2.28 3.5.4.4] (K05810)
